Pathway: pyridoxal 5'-phosphate salvage
Organism: Burkholderia ambifaria (strain MC40-6)

Class: Cofactor metabolism

Sub-pathway: pyridoxal 5'-phosphate from pyridoxamine 5'-phosphate
Step 1 of 1: Pyridoxine/pyridoxamine 5'-phosphate oxidase, gene pdxH (BamMC406_2487), UniProt B1YVG1, EC 1.4.3.5
  pyridoxamine 5'-phosphate + O2 + H2O = pyridoxal 5'-phosphate + H2O2 + NH4(+) [RHEA:15817]
  pyridoxine 5'-phosphate + O2 = pyridoxal 5'-phosphate + H2O2 [RHEA:15149]
  Cofactors: FMN
  Function: Catalyzes the oxidation of either pyridoxine 5'-phosphate (PNP) or pyridoxamine 5'-phosphate (PMP) into pyridoxal 5'-phosphate (PLP).
  Evidence for the pathway: by sequence model

Sub-pathway: pyridoxal 5'-phosphate from pyridoxine 5'-phosphate
Step 1 of 1: Pyridoxine/pyridoxamine 5'-phosphate oxidase, gene pdxH (BamMC406_2487), UniProt B1YVG1, EC 1.4.3.5
  pyridoxamine 5'-phosphate + O2 + H2O = pyridoxal 5'-phosphate + H2O2 + NH4(+) [RHEA:15817]
  pyridoxine 5'-phosphate + O2 = pyridoxal 5'-phosphate + H2O2 [RHEA:15149]
  Cofactors: FMN
  Evidence for the pathway: by sequence model
